Curated model of A. baumannii ATCC 19606 (BioModels MODEL2406250008): pyruvate metabolism
Organism: Acinetobacter baumannii ATCC 19606 = CIP 70.34 = JCM 6841
1 reaction and 1 gene.

reaction | equation | compartment | EC | gene rule | PMID
Citramalate synthase | (S)-Citramalate → Acetate + Pyruvate | cytoplasm | 4.1.3.22 | PROKKA_03740 | -